dcbld2 (ZFIN:ZDB-GENE-070112-1822)
Organism: Danio rerio
Type: Gene Ontology causal activity model

Annotated activities:
- dcbld2 acts causally upstream of or within platelet aggregation [PMID 19109564]
- dcbld2 has no recorded molecular function [GO_REF:0000015]